Organism: Homo sapiens
Source: CollecTRI
Content: signed transcription factor to target gene interactions collected from curated and text-mined resources

Activated targets (2):
- MYC (MYC proto-oncogene, bHLH transcription factor): SIGNOR; PMID 26522984
- RHOA (ras homolog family member A): Pavlidis2021; PMID 20383141

Transcription factor: ZMIZ1 (zinc finger MIZ-type containing 1)
